Pathway figure: The kynurenine pathway of tryptophan degradation
Paper: Kynurenine Pathway of Tryptophan Metabolism: Regulatory and Functional Aspects. Abdulla A-B Badawy. Int J Tryptophan Res. 2017;10:1178646917691938. PMC5398323, F1
